Organism: Escherichia coli K-12
Cofactors: Magnesium, Fructose 1,6-bisphosphate
EC: 2.7.7.27
Copies in the complex: 4

Function:
Catalyzes the synthesis of ADP-glucose, a sugar donor used in elongation reactions on alpha-glucans.

Reactions catalysed:
α-D-glucose-1-phosphate + Adenosine triphosphate + Hydrogen Ion => ADP-glucose + Pyrophosphate

Enzyme or complex:  glucose-1-phosphate adenylyltransferase (Glucose-1-phosphate adenylyltransferase, glgC, UniProt P0A6V1)